Curated chemical-gene interactions, Comparative Toxicogenomics Database
Organism: Rattus norvegicus

The compound analog binds to protein:
- Oprd1, Oprk1 (PMID 35477798)

Interactions in context:
- [the compound analog binds to and results in increased activity of OPRM1 protein] which results in increased activity of ARRB2 protein (PMID 35449307, 35477798)
- [the compound binds to and results in increased activity of OPRM1 protein] which results in increased activity of ARRB2 protein (PMID 35477798)
- the compound analog binds to and results in increased activity of OPRM1 protein (PMID 35449307, 35477798)
- the compound binds to and results in increased activity of OPRM1 protein (PMID 35477798)

Effects on cell and tissue processes:
- the compound analog results in decreased behavioral response to pain, in Body Regions (PMID 35449307, 35477798)
- the compound analog results in decreased temperature homeostasis, in Body Regions (PMID 35449307, 35477798)

Compound: etonitazene (MeSH C084835)
